A compound

[Properties]
  Formula: C33H25F3O4
  Exact mass: 542.1705
  Mol weight: 542.54

[Classification]
  Pesticides > Pesticides > Rodenticides > Coumarin rodenticides

The compound described above: Flocoumafen
KEGG compound C18696

[Comment]
  Same as: D07134

[Cross-references]
  CAS: 90035-08-8
  PubChem: 124489370
